# Folate Polyglutamylation (SMP0012063, PW012925)

Organism: Arabidopsis thaliana
Category: Metabolite Pathway / Metabolic

## Reactions and transport
1. Adenosine triphosphate + a tetrahydrofolate + L-Glutamic acid => Adenosine diphosphate + Hydrogen Ion + a tetrahydrofolate; enzyme: folylpolyglutamate synthetase (DFD); EC 6.3.2.17; in Cytosol
2. Formic acid + Adenosine triphosphate + a tetrahydrofolate => Phosphate + Adenosine diphosphate + an N10-formyl-tetrahydrofolate; enzyme: 10-formyltetrahydrofolate synthetase (THFS); EC 6.3.4.3; in Cytosol
3. Adenosine triphosphate + an N10-formyl-tetrahydrofolate + L-Glutamic acid => Adenosine diphosphate + Hydrogen Ion + an N10-formyl-tetrahydrofolate; enzyme: folylpolyglutamate synthetase (DFD); in Cytosol
4. a tetrahydrofolate + L-Serine <=> Glycine + 5,10-methylene-tetrahydrofolate + Water; enzyme: serine hydroxymethyltransferase (SHM1); EC 2.1.2.1; in Cytosol
5. 5,10-methylene-tetrahydrofolate + Adenosine triphosphate + L-Glutamic acid => 5,10-methylene-tetrahydrofolate + Adenosine diphosphate + Hydrogen Ion; enzyme: folylpolyglutamate synthetase (DFD); in Cytosol

## Linked pathways
Folate Biosynthesis (SMP0012014) via a tetrahydrofolate

## Proteins
folylpolyglutamate synthetase (DFD, Q8W035); serine hydroxymethyltransferase (SHM1, Q9SZJ5); 10-formyltetrahydrofolate synthetase (THFS, Q9SPK5)

## Metabolites
5,10-methylene-tetrahydrofolate; Adenosine diphosphate; Adenosine triphosphate; Formic acid; Glycine; Hydrogen Ion; L-Glutamic acid; L-Serine; Phosphate; Water; a tetrahydrofolate; an N10-formyl-tetrahydrofolate

## Summary
Tetrahydrofolate is an essential cofactor that takes part in various enzymatic reactions as a carrier for one-carbon units. Most folates are further modified to form folate polyglutamates via consecutive additions of glutamate residues to the their gamma-carboxylate groups. This can serve many purposes including retention of the folates within the cell and an increase in their binding strength. Folate (and folate derivatives) polyglutamylation occurs in the cytosol. Tetrahydrofolate can be synthesized into two derivatives: a N10-formyl-tetrahydrofolate (catalyzed by 10-formyltetrahydrofolate synthetase) and a 5,10-methylene-tetrahydrofolate (catalyzed by serine hydroxymethyltransferase). Next, the enzyme polylpolyglutamate synthetase catalyzes the addition of a glutamate residue to tetrahydrofolate (or tetrahydrofolate derviative) in folate polyglutamylation. This includes tetrahydropteroyl-[gamma-Glu](n) becoming tetrahydropteroyl-[gamma-Glu](n+1), methylene-tetrahydropteroyl-[gamma-Glu](n) becoming methylene-tetrahydropteroyl-[gamma-Glu](n+1), and 10-formyl-tetrahydropteroyl-[gamma-Glu](n) becoming 10-formyl-tetrahydropteroyl-[gamma-Glu](n+1).

## References
PMID 11752472, PMID 11130713, PMID 27862469, PMID 11130712, PMID 14593172, PMID 9232907, PMID 15659103, PMID 16339799